# Targets of PSH1

Organism: Saccharomyces cerevisiae S288C
Source: Saccharomyces Genome Database

Repressed targets (1):
- CSE4 (YKL049C), centromeric DNA-binding histone H3-like protein CSE4: Western blot

Regulator gene: YOL054W, ubiquitin-protein ligase PSH1
